SMYD4 (Homo sapiens): relations recorded in Comparative Toxicogenomics Database
Pathway Commons computed the links between genes from records about chemicals. Many just mean that two genes share a chemical or a treatment in the cited papers.

SMYD4 has its expression controlled by INS [PMID 28628672].
SMYD4 has its state changed by CXCL8 [PMID 25435355, 28238931]; HSPA1A [PMID 25435355, 31730894].
SMYD4 is affected by 17beta-estradiol [PMID 32030086]; 3-isobutyl-1-methyl-7H-xanthine [PMID 28628672]; CGP 52608 [PMID 28238834]; acrolein [PMID 32699268, 32845096]; all-trans-retinoic acid [PMID 33167477]; alpha-pinene [PMID 32699268]; benzo[a]pyrene [PMID 25435355, 27901495]; bisphenol A [PMID 28628672, 31601247]; cyclosporin A [PMID 25562108]; dexamethasone [PMID 28628672]; doxorubicin [PMID 29803840]; ethyl methanesulfonate [PMID 23649840]; fulvestrant [PMID 31601247]; indometacin [PMID 28628672]; leflunomide [PMID 28988120]; methyl methanesulfonate [PMID 23649840]; ozone [PMID 32699268, 32845096, 35430440]; paracetamol [PMID 22230336, 33387578]; sunitinib [PMID 31533062]; volatile organic compound [PMID 32699268].
SMYD4 is in a complex with RORA.